EC 1.13.12.24: calcium-regulated photoprotein (BRENDA) (part 2 of 2)
Reaction: [aequorin] + 3 Ca2+ = [aequorin] 1,2-dioxetan-3-one

Protein in Obelia longissima: Q27709 [Stepanyuk 2005, Eremeeva 2017, Deng 2005, Krasitskaya 2020, Malikova 2022]
Natural substrates and products in Obelia longissima: [apoaequorin] + coelenterazine + O2 + 3 Ca2+ -> [excited state blue fluorescent protein] + CO2 [Malikova 2022]
Substrates and products in Obelia longissima: [apoaequorin] + coelenterazine + O2 + 3 Ca2+ -> [excited state blue fluorescent protein] + CO2 (the specific bioluminescence activities of five recombinant hydromedusan Ca2+-regulated photoproteins - aequorin, mitrocomin, clytin and obelins from Obelia longissima and Obelia geniculata is compared. Along with bioluminescence spectra, kinetics of light emission reactions and sensitivities to calcium, these photoproteins also differ in specific activities and consequently in quantum yields of biox02luminescent reactions. The highest specific activities are found for obelins and mitrocomin, whereas those of aequorin and clytin are lower) [Malikova 2022]
Metals and ions in Obelia longissima: Ca2+ (Ca2+-regulated photoprotein) [Krasitskaya 2020, Malikova 2022]
Variants in Obelia longissima: F88H (mutation shifts the bioluminescence maximum from 482 nm for wild-type to 459 nm. 105% of wild-type bioluminescence yield) [Stepanyuk 2005]; F88R (mutation shifts the bioluminescence maximum from 482 nm for wild-type to 474 nm. 99% of wild-type bioluminescence yield) [Stepanyuk 2005]; F88W (mutation shifts the bioluminescence maximum from 482 nm for wild-type to 477 nm. 100% of wild-type bioluminescence yield) [Stepanyuk 2005]; F88Y (mutation shifts the bioluminescence maximum from 482 nm for wild-type to 453 nm. 100% of wild-type bioluminescence yield) [Stepanyuk 2005]; mutation of all 5 Cys resiudes to Ser. Cys-free obelin retains only about 10% of the bioluminescence activity of wild-type obelin and binds coelenterazine and forms active photoprotein much less effectively. The mutation drastically changes the bioluminescence kinetics of obelin completely eliminating a fast component from the light signal decay curve. Replacement of Cys residues increases conformational flexibility [Eremeeva 2017]
Thermal stability in Obelia longissima: 28.8 °C (Cys-free mutant, melting temperature) [Eremeeva 2017]; 49.1 °C (wild-type, melting temperature) [Eremeeva 2017]
Crystal structure in Obelia longissima: to 1.7 A resolution. A calcium ion is observed in each of the three EF-hand loops that have the canonical calcium-binding sequence, and each is coordinated in the characteristic pentagonal bipyramidal configuration. The calcium-loaded apo-protein retains the same compact scaffold and overall fold as the unreacted photoprotein containing the bound substrate, 2-hydroperoxycoelenterazine and also the same as the Ca2+-discharged obelin bound with the product, coelenteramide [Deng 2005]
Cloning in Obelia longissima: expression in Escherichia coli [Eremeeva 2017]; expression in Escherichia coli BL21 [Malikova 2022]
Application in Obelia longissima: analysis (use of the enzyme as an instrument to monitor the development of high specific DNA aptamers) [Krasitskaya 2020]
Names used in Obelia longissima: obelin [Stepanyuk 2005, Eremeeva 2017, Deng 2005, Krasitskaya 2020, Malikova 2022]

Protein in Clytia gregaria: Q08121 [Malikova 2022]
Natural substrates and products in Clytia gregaria: [apoaequorin] + coelenterazine + O2 + 3 Ca2+ -> [excited state blue fluorescent protein] + CO2 [Malikova 2022]
Substrates and products in Clytia gregaria: [apoaequorin] + coelenterazine + O2 + 3 Ca2+ -> [excited state blue fluorescent protein] + CO2 (the specific bioluminescence activities of five recombinant hydromedusan Ca2+-regulated photoproteins - aequorin, mitrocomin, clytin and obelins from Obelia longissima and Obelia geniculata is compared. Along with bioluminescence spectra, kinetics of light emission reactions and sensitivities to calcium, these photoproteins also differ in specific activities and consequently in quantum yields of biox02luminescent reactions. The highest specific activities are found for obelins and mitrocomin, whereas those of aequorin and clytin are lower) [Malikova 2022]
Metals and ions in Clytia gregaria: Ca2+ (Ca2+-regulated photoprotein) [Malikova 2022]
Cloning in Clytia gregaria: expression in Escherichia coli BL21 [Malikova 2022]
Names used in Clytia gregaria: clytin [Malikova 2022]

Protein in Mitrocoma cellularia: MI17 (P39047) [Malikova 2022]
Natural substrates and products in Mitrocoma cellularia: [apoaequorin] + coelenterazine + O2 + 3 Ca2+ -> [excited state blue fluorescent protein] + CO2 [Malikova 2022]
Substrates and products in Mitrocoma cellularia: [apoaequorin] + coelenterazine + O2 + 3 Ca2+ -> [excited state blue fluorescent protein] + CO2 (the specific bioluminescence activities of five recombinant hydromedusan Ca2+-regulated photoproteins - aequorin, mitrocomin, clytin and obelins from Obelia longissima and Obelia geniculata is compared. Along with bioluminescence spectra, kinetics of light emission reactions and sensitivities to calcium, these photoproteins also differ in specific activities and consequently in quantum yields of biox02luminescent reactions. The highest specific activities are found for obelins and mitrocomin, whereas those of aequorin and clytin are lower) [Malikova 2022]
Metals and ions in Mitrocoma cellularia: Ca2+ (Ca2+-regulated photoprotein) [Malikova 2022]
Cloning in Mitrocoma cellularia: expression in Escherichia coli BL21 [Malikova 2022]
Names used in Mitrocoma cellularia: mitrocomin [Malikova 2022]

Protein in Obelia geniculata: Q8T6Z0 [Malikova 2022]
Natural substrates and products in Obelia geniculata: [apoaequorin] + coelenterazine + O2 + 3 Ca2+ -> [excited state blue fluorescent protein] + CO2 [Malikova 2022]
Substrates and products in Obelia geniculata: [apoaequorin] + coelenterazine + O2 + 3 Ca2+ -> [excited state blue fluorescent protein] + CO2 (the specific bioluminescence activities of five recombinant hydromedusan Ca2+-regulated photoproteins - aequorin, mitrocomin, clytin and obelins from Obelia longissima and Obelia geniculata is compared. Along with bioluminescence spectra, kinetics of light emission reactions and sensitivities to calcium, these photoproteins also differ in specific activities and consequently in quantum yields of biox02luminescent reactions. The highest specific activities are found for obelins and mitrocomin, whereas those of aequorin and clytin are lower) [Malikova 2022]
Metals and ions in Obelia geniculata: Ca2+ (Ca2+-regulated photoprotein) [Malikova 2022]
Cloning in Obelia geniculata: expression in Escherichia coli BL21 [Malikova 2022]
Names used in Obelia geniculata: obelin [Malikova 2022]

Protein in Beroe abyssicola: BA2 (H8ZZK1) [Burakova 2020]
Substrates and products in Beroe abyssicola: [apoaequorin] + coelenterazine + O2 + 3 Ca2+ -> [excited state blue fluorescent protein] + CO2 (the interaction between C-terminal Tyr208 and Tyr13 of the berovin first alpha-helix is essential for the stabilization and proper orientation of the 2-hydroperoxy adduct of coelenterazine within the internal cavity as well as for supporting its closed conformation. In contrast to hydromedusan photoproteins, in berovin the interplay between Tyr residues is conditioned rather by the pi-pi interaction of their phenyl rings than by the formation of hydrogen bonds between OH-groups) [Burakova 2020]
Metals and ions in Beroe abyssicola: Ca2+ (Ca2+-regulated photoprotein) [Burakova 2020]
Function in Beroe abyssicola: physiological function (the enzyme is responsible for the bioluminescence of the ctenophore Beroe abyssicola) [Burakova 2020]
Cloning in Beroe abyssicola: expression in Escherichia coli BL21-Gold (DE3) Codon Plus [Burakova 2020]
Names used in Beroe abyssicola: berovin [Burakova 2020]

References:
[Stepanyuk 2005] Stepanyuk, G.A.; Golz, S.; Markova, S.V.; Frank, L.A.; Lee, J.; Vysotski, E.S. Interchange of aequorin and obelin bioluminescence color is determined by substitution of one active site residue of each photoprotein (2005), FEBS Lett., 579, 1008-1014 .
[Eremeeva 2017] Eremeeva, E.; Vysotski, E. Bioluminescent and biochemical properties of Cys-free Ca2+-regulated photoproteins obelin and aequorin (2017), J. Photochem. Photobiol. B, 174, 97-105 .
[Deng 2005] Deng, L.; Vysotski, E.S.; Markova, S.V.; Liu, Z.J.; Lee, J.; Rose, J.; Wang, B.C. All three Ca2+-binding loops of photoproteins bind calcium ions the crystal structures of calcium-loaded apo-aequorin and apo-obelin (2005), Protein Sci., 14, 663-675 .
[Krasitskaya 2020] Krasitskaya, V.V.; Goncharova, N.S.; Biriukov, V.V.; Bashmakova, E.E.; Kabilov, M.R.; Baykov, I.K.; Sokolov, A.E.; Frank, L.A. The Ca2+-regulated photoprotein obelin as a tool for SELEX monitoring and DNA aptamer affinity evaluation (2020), Photochem. Photobiol., 96, 1041-1046 .
[Malikova 2022] Malikova, N.P.; Eremeeva, E.V.; Gulnov, D.V.; Natashin, P.V.; Nemtseva, E.V.; Vysotski, E.S. Specific activities of hydromedusan Ca2+-regulated photoproteins (2022), Photochem. Photobiol., 98, 275-283 .
[Burakova 2020] Burakova, L.P.; Eremeeva, E.V.; Vysotski, E.S. The interaction of C-terminal Tyr208 and Tyr13 of the first ?-helix ensures a closed conformation of ctenophore photoprotein berovin (2020), Photochem. Photobiol. Sci., 19, 313-323 .